# The Organellar-targeting Adaptor Protein Complex (O-APC) Family (TC 9.B.278)

Transporter Classification Database family. Class 9: Incompletely Characterized Transport Systems; subclass 9.B: Putative transport proteins. 7 transport systems.

9.B.278.1.1  The Adaptor Protein Complex, AP1 with subunits β1 (AP1B1, 949 aas), γ1 (AP1G1, 822 aas), μ1 (AP1M1; 423 aas) and σ1 (AP1S1, 158 aas). Subunits of clathrin-associated adaptor protein complex 1 form a complex that plays a role in protein sorting in the late-Golgi/trans-Golgi network (TGN) and/or endosomes. The AP complexes mediate both the recruitment of clathrin to membranes and the recognition of sorting signals within the cytosolic tails of transmembrane cargo molecules (Guardia et al. 2018). These complexes therefore play a role in protein insertion into organellar membranes. There is one isoform of β1, two of γ1, two of μ1, and three of σ1. Only one iso-form of each is included here. Although there are 5 such complexes in humans (AP-1 - 5), and many eukaryotic organisms have one of more of them, only AP1 of humans is tabulated in TCDB (Guardia et al. 2018). Parts of subunits β1 and γ1 are homologous, and parts of subunits μ1 and σ1 show significant sequence similarity, suggestiong homology. Subunits β and γ are homologous as are subunits sigma and mu. The KIDAR syndrome is associated with a AP1B1 variant (Kaniganti et al. 2025).
  Example: AP1 complex of Homo sapiens β1 γ1 μ1 σ1
  Substrates: protein
  Proteins: AP1B1 (Q10567) - AP-1 complex subunit beta-1 - Homo sapiens (Human) - Golgi apparatus; AP1G1 (O43747) - AP-1 complex subunit gamma-1 - Homo sapiens (Human); AP1M1 (Q9BXS5) - AP-1 complex subunit mu-1 - Homo sapiens (Human); AP1S1 (P61966) - AP-1 complex subunit sigma-1A - Homo sapiens (Human)
  Structures: 1IU1, 4P6Z, 4HMY, 6CM9, 6CRI, 6D83, 6D84, 6DFF

9.B.278.1.2  Golgi/endosome-localizing monomeric clathrin adaptors, GGAs. GGA1 is of 639 aas and is a gamma-adaptin ear-containing, ADP ribosylation factor [Arf]-binding protein. The family is ubiquitously expressed Arf-dependent monomeric clathrin adaptor proteins that are conserved from yeast to humans. Mammals have three GGAs (GGA1-3) that work not only at the trans-Golgi network, but also in endosomes to sort transmembrane cargo proteins such as mannose 6-phosphate receptors, sortilin, beta-site amyloid precursor protein cleaving enzyme 1, and epidermal growth factor receptor (Uemura and Waguri 2019).
  Example: GGA1 of Homo sapiens
  Protein: GGA1 (Q9UJY5) - ADP-ribosylation factor-binding protein GGA1 - Homo sapiens (Human) - Golgi apparatus / Peripheral membrane protein
  Structures: 1J2J, 1JWF, 1JWG, 1NA8, 1NAF, 1NWM, 1O3X, 1OM9, 1OXZ, 1PY1, 1UJJ, 1UJK, 1X79, 2DWX, 2DWY, 3G2S, 3G2T, 3G2U, 3G2V, 3G2W

9.B.278.1.3  GGA3, a paralog of GGA1 (TC# 9.B.278.1.2) of 723 aas with 50% identity with GGA1 (Uemura and Waguri 2019). It plays a role in protein sorting and trafficking between the trans-Golgi network (TGN) and endosomes and mediates the ARF-dependent recruitment of clathrin to the TGN. It binds ubiquitinated proteins and membrane cargo molecules with a cytosolic acidic cluster-dileucine (DXXLL) motif (PubMed Puertollano et al. 2001). It also mediates export of the GPCR receptor ADRA2B to the cell surface (Zhang et al. 2016). It is involved in BACE1 transport and sorting as well as regulation of BACE1 protein levels (Tesco et al. 2007, He et al. 2005, Kang et al. 2010). Finally it regulates retrograde transport of BACE1 from endosomes to the trans-Golgi network via interaction through the VHS motif, dependent of BACE1 phosphorylation (He et al. 2005). The N-terminal 200 residue region resembles (e-6) that of ESCRT-III family protein P38753 in TC# 3.A.31.1.1.
  Example: GGA3 of Homo sapiens
  Protein: GGA3 (Q9NZ52) - ADP-ribosylation factor-binding protein GGA3 - Homo sapiens (Human) - Golgi apparatus / Peripheral membrane protein
  Structures: 1JPL, 1JUQ, 1LF8, 1P4U, 1WR6, 1YD8

9.B.278.1.4  AP2 clathrin adaptor complex, AP2A1, A2, B1, M1, S1. Adaptor protein complexes function in protein transport via transport vesicles in different membrane traffic pathways and are vesicle coat components that appear to be involved in cargo selection and vesicle formation (Nakatsu and Ohno 2003). AP-2 is involved in clathrin-dependent endocytosis in which cargo proteins are incorporated into vesicles surrounded by clathrin (clathrin-coated vesicles, CCVs) which are destined for fusion with the early endosome (Owen et al. 2004). The clathrin lattice serves as a mechanical scaffold but is itself unable to bind directly to membrane components; AP2 directly regulates PAR1 trafficking, (Paing et al. 2006). Clathrin-associated adaptor protein (AP) complexes, which can bind directly to both the clathrin lattice and to the lipid and protein components of membranes, are considered to be the major clathrin adaptors contributing to CCV formation. AP-2 also serves as a cargo receptor to selectively sort the membrane proteins involved in receptor-mediated endocytosis and seems to play a role in the recycling of synaptic vesicle membranes from the presynaptic surface. AP-2 recognizes Y-X-X-[FILMV] (Y-X-X-Phi) and [ED]-X-X-X-L-[LI] endocytosis signal motifs within the cytosolic tails of transmembrane cargo molecules. AP-2 may also play a role in maintaining normal post-endocytic trafficking through the ARF6-regulated, non-clathrin pathway (Lau and Chou 2008). During long-term potentiation in hippocampal neurons, AP-2 is responsible for the endocytosis of ADAM10 (Marcello et al. 2013). The AP-2 mu subunit binds to transmembrane cargo proteins and recognizes the Y-X-X-Phi motifs. The surface region interacting with the Y-X-X-Phi motif is inaccessible in cytosolic AP-2, but becomes accessible through a conformational change following phosphorylation of AP-2 mu subunit at 'Tyr-156' in membrane-associated AP-2 (Partlow et al. 2019). Subunits α1, α2 and β appear to be homologous. Adaptor protein complex 2 in the orbitofrontal cortex predicts alcohol use disorder; thus, cross-species cortical mechanisms and proteins that control drinking in individuals with alcohol use disorder (AUD) have been identified (Mulholland et al. 2023).
  Example: AP2 clathrin adaptor protein complex of Homo sapiens AP2A1 (α-1) AP2A2 (α-2) AP2B1 (β) AP2M1 (μ) AP2S1 (σ) [.]
  Substrates: protein
  Proteins: AP2A1 (O95782) - AP-2 complex subunit alpha-1 - Homo sapiens (Human) - 3 TMS; AP2A2 (O94973) - AP-2 complex subunit alpha-2 - Homo sapiens (Human) - 1 TMS - Cell membrane / Peripheral membrane protein / Cytoplasmic side; AP2B1 (P63010) - AP-2 complex subunit beta - Homo sapiens (Human); AP2M1 (Q96CW1) - AP-2 complex subunit mu - Homo sapiens (Human); AP2S1 (P53680) - AP-2 complex subunit sigma - Homo sapiens (Human)
  Structures: 6URI, 1E42, 2G30, 2IV8, 2IV9, 2JKR, 2JKT, 2VGL, 2XA7, 4UQI, 5M5R, 6QH5, 6QH6, 6QH7, 6YAE, 6YAF, 6YAH, 6YAI, 1H6E, 6BNT

9.B.278.1.5  AP4 complex with 5 subunits, alpha-1, beta-1, epsilon-1, mu-1 and Tepsin. The FTS-Hook-FHIP (FHF) complex interacts With the AP-4 complex to mediate perinuclear distribution of AP-4 and its cargo, ATG9A (Mattera et al. 2020).
  Example: Sigma-1 or AP4S1 of 144 aas (Q9Y587) Beta-1 or AP4B1 of 737 aas (Q9Y6B7) Mu-1 or AP4M1 of 453 aas (O00189) Epsilon-1 or AP4E1 of 1137 aas (Q9UPM8) Tepsin or Enthd2 or 525 aas and 1 TMS (Q96N21) [AP4 complex of Homo sapiens]
  Proteins: AP4S1 (Q9Y587) - AP-4 complex subunit sigma-1 - Homo sapiens (Human); AP4B1 (Q9Y6B7) - AP-4 complex subunit beta-1 - Homo sapiens (Human); AP4E1 (Q9UPM8) - AP-4 complex subunit epsilon-1 - Homo sapiens (Human); TEPSIN (Q96N21) - AP-4 complex accessory subunit Tepsin - Homo sapiens (Human); AP4M1 (O00189) - AP-4 complex subunit mu-1 - Homo sapiens (Human)
  Structures: 3L81, 4MDR, 5WF9, 5WFB, 2MJ7

9.B.278.1.6  The target of Myp protein 1, TOM1 of 492 aas and TMSs. Lysosomal degradation of ubiquitinated transmembrane protein receptors (cargo) relies on the function of Endosomal Sorting Complex Required for Transport (ESCRT; TC# #.A.31) protein complexes. The ESCRT machinery is comprised of five unique oligomeric complexes with distinct functions. The target of Myb1 (TOM1) is an ESCRT protein involved in the initial steps of endosomal cargo sorting. To exert its function, TOM1 associates with ubiquitin moieties on the cargo via its VHS and GAT domains. Several ESCRT proteins, including TOLLIP, Endofin, and Hrs, have been reported to form a complex with TOM1 at early endosomal membrane surfaces, which may potentiate the role of TOM1 in cargo sorting. TOM1 is involved in other physiological processes, including autophagy, immune responses, and neuroinflammation, which crosstalk with its endosomal cargo sorting function. Alteration of TOM1 function has emerged as a phosphoinositide-dependent survival mechanism for bacterial infections and cancer progression. Based on current knowledge of TOM1-dependent cellular processes, Roach et al. 2021 reviewed how TOM1 functions in coordination with an array of protein partners under physiological and pathological scenarios.
  Substrates: protein
  Protein: TOM1 (O60784) - Target of Myb1 membrane trafficking protein - Homo sapiens (Human) - Cytoplasm

9.B.278.1.7  
  Proteins: Q8IEK4; CFH (P08603) - Complement factor H - Homo sapiens (Human); W7KAL8; W7FF94